hexacosanoyl-CoA + 2-hexadecanoyl-sn-glycero-3-phosphocholine = 1-hexacosanoyl-2-hexadecanoyl-sn-glycero-3-phosphocholine + CoA
Rhea reaction RHEA:87863

Left side:
- hexacosanoyl-CoA [hexacosanoyl-CoA(4−)]: CHEBI:64868; formula C47H82N7O17P3S, charge -4; SMILES CCCCCCCCCCCCCCCCCCCCCCCCCC(=O)SCCNC(=O)CCNC(=O)[C@H](O)C(C)(C)COP(=O)([O-])OP(=O)([O-])OC[C@H]1O[C@@H](n2cnc3c(N)ncnc32)[C@H](O)[C@@H]1OP(=O)([O-])[O-]
- 2-hexadecanoyl-sn-glycero-3-phosphocholine [2-palmitoyl-sn-glycero-3-phosphocholine]: CHEBI:76078; formula C24H50NO7P, charge 0; SMILES CCCCCCCCCCCCCCCC(=O)O[C@H](CO)COP(=O)([O-])OCC[N+](C)(C)C
Right side:
- 1-hexacosanoyl-2-hexadecanoyl-sn-glycero-3-phosphocholine: CHEBI:747773; formula C50H100NO8P, charge 0
- CoA [coenzyme A(4−)]: CHEBI:57287; formula C21H32N7O16P3S, charge -4; SMILES CC(C)(COP(=O)([O-])OP(=O)([O-])OC[C@H]1O[C@@H](n2cnc3c(N)ncnc32)[C@H](O)[C@@H]1OP(=O)([O-])[O-])[C@@H](O)C(=O)NCCC(=O)NCCS
Status: approved, chemically balanced.
Specific form of: a 2-acyl-sn-glycero-3-phosphocholine + an acyl-CoA = a 1,2-diacyl-sn-glycero-3-phosphocholine + CoA (RHEA:10332)

Literature: PMID:41478358
